Pathway figure: Cut loose and run: The complex role of ADAM proteases during neural crest cell development
Paper: Cut loose and run: The complex role of ADAM proteases during neural crest cell development. Dominique Alfandari, et al. Genesis. 2018 Jun;56(6-7):e23095-e23095. PMC6105527, F2
Possible Homo sapiens genes, matched automatically to the figure's text: ERBB2, ERBB3, C6, CAT, TFAP2A, MYC, CCND1
Possible Mus musculus genes, matched automatically to the figure's text: Erbb2, Erbb3, C6, Cat, Tfap2a, Myc, Ccnd1

Caption: ADAMs have been shown to regulate the Wnt/β-catenin signaling pathway in two ways. ADAM13 can cleave the Ephrin B ligand, thereby blocking signaling that represses β-catenin. Thus, ADAM13 cleavage of Ephrin B increases β-catenin signaling, resulting in the robust expression of β-catenin target genes such as Snail2, CyclinD1 and myc. Second, by cleaving cadherins that associate with β-catenin at the membrane, ADAMs can initiate a series of proteolytic processing events, leading to the release of the cadherin cytoplasmic domain/C-terminal fragment (CTF2) still associated with β-catenin and thus stimulating this pathway. By cleaving cell adhesion molecules such as cadherins, ADAMs positively control the epithelial-to-mesenchymal transition (EMT) as well as negatively affect contact inhibition of locomotion (CIL). EMT is also stimulated by the activation of β-catenin target genes, which can occur through the formation of a CTF2/β-catenin complex. In the quail trunk neural crest, ADAM10 processes N-cadherin, forming a CTF2 that increases expression of β-catenin and CyclinD1, while chick cranial neural crest cells use ADAM10 and ADAM19 to cleave Cadherin-6B, liberating a CTF2/β-catenin complex that associates with chromatin and activates these and other EMT effector genes, including Snail2. This pro-EMT role for a cadherin cleavage fragment is also observed for the Cadherin-6B NTF, which furthers EMT by enhancing Laminin (LN) degradation, likely through activation of MMPs. ADAM13 cleavage of Cadherin-11 produces an extracellular fragment, EC1-3, that binds to the ErbB2/3 complex and stimulates the phosphorylation of AKT in CNC and eventual CNC migration. EC1-3 increases the persistence of migration while AKT phosphorylation has been shown to increase N-cadherin, a protein critical for CIL and controlling the onset of CNC migration. ADAM13 also controls the nuclear translocation of Arid3a and its ability to induce Tfap2α to define the neural plate border and, subsequently, the neural crest. At least two genes, PCNS and Calpain8a, which lie downstream of ADAM13/Arid3a/Tfap2α, are critical for CNC migration.
